Glycerophospholipid metabolism in Saccharomyces cerevisiae S288C
Subsystem of Smallbone2013 - Yeast metabolic model with linlog rate law (BioModels BIOMD0000000471), a genome-scale metabolic model of Saccharomyces cerevisiae S288C. It holds 10 reactions.
The model assigns no subsystems; reactions are grouped by the KEGG pathway of their KEGG reaction, so a group may be only a fragment of its pathway.

reaction | equation | compartment | EC | gene rule | PMID
r_0491: glycerol-3-phosphate dehydrogenase (NAD) | dihydroxyacetone phosphate + NADH <-> glycerol 3-phosphate + NAD | cell | - | - | -
r_0495: glycerol-3-phosphate/dihydroxyacetone phosphate acyltransferase | acyl-CoA + glycerol 3-phosphate <-> 1-acyl-sn-glycerol 3-phosphate + CoA | cell | - | - | -
r_0008: 1-acyl-sn-gylcerol-3-phosphate acyltransferase | 1-acyl-sn-glycerol 3-phosphate + acyl-CoA <-> CoA + phosphatidate | cell | - | - | -
r_0257: CDP-diacylglycerol synthase | CTP + phosphatidate <-> CDP-diacylglycerol + diphosphate | cell | - | - | -
r_0874: phosphatidylinositol synthase | CDP-diacylglycerol + myo-inositol <-> 1-phosphatidyl-1D-myo-inositol + CMP | cell | - | - | -
r_0880: phosphatidylserine synthase | CDP-diacylglycerol + L-serine <-> CMP + phosphatidyl-L-serine | cell | - | - | -
r_0877: phosphatidylserine decarboxylase | phosphatidyl-L-serine <-> CO2 + phosphatidylethanolamine | cell | - | - | -
r_0858: phosphatidylethanolamine methyltransferase | phosphatidylethanolamine + S-adenosyl-L-methionine <-> phosphatidyl-N-methylethanolamine + S-adenosyl-L-homocysteine | cell | - | - | -
r_0901: phospholipid methyltransferase | phosphatidyl-N-methylethanolamine + S-adenosyl-L-methionine <-> phosphatidyl-N,N-dimethylethanolamine + S-adenosyl-L-homocysteine | cell | - | - | -
r_0900: phospholipid methyltransferase | phosphatidyl-N,N-dimethylethanolamine + S-adenosyl-L-methionine <-> phosphatidylcholine + S-adenosyl-L-homocysteine | cell | - | - | -